Pathway figure: Neuroprotective effects of icariin on ageing, various neurological, neuropsychiatric disorders, and brain injury induced by radiation exposure
Paper: The neuroprotective effects of icariin on ageing, various neurological, neuropsychiatric disorders, and brain injury induced by radiation exposure. Ling Rui Li, et al. Aging (Albany NY). 2022 Feb 15;14(3):1562-1588. PMC8876913, F2
Possible Homo sapiens genes, matched automatically to the figure's text: AIMP2, CRH, C1QL1, MAPK1, MAPK3, MAPK11, MAPK12, MAPK13, MAPK14, MAPK8, MAPK9, MAPK10, CRK, GRAP2, AHSA1, POLDIP2, NFKB1, NLRP3, IL13, AKT1, AKT2, AKT3, PIK3CA, PIK3CB, PIK3CD, PIK3CG, PIK3R3, PIK3R4, PIK3R5, PIK3R6, PIK3R1, PIK3R2, IL17A

Caption: Icariin alleviates depression-like changes induced by stress, corticosterone, and glutamate in depressive models. Icariin can downregulate the levels of apoptosis, neuroinflammation, CRF, cortisol and promote neurogenesis in the brain to improve the depression-like behaviors. The mechanisms may be inhibiting P38 MAPK, NF-ĸB, HMGB1-RAGE, PI3-K/AKT, IL-17, ribosome signaling pathways, NLRP3/Caspase-1/IL-1β axis, and activating TLR4-NF-ĸB signaling pathway.
